Reaction: 2-Mercaptoethanesulfonate + 5-Methyl-5,6,7,8-tetrahydromethanopterin <-> 5,6,7,8-Tetrahydromethanopterin + 2-(Methylthio)ethanesulfonate (SABIO-RK)